Category: Malignant melanoma of iris
Organism: Homo sapiens
Source: DisGeNet, disease

Members (5):
1. BAP1, CYSLTR2, GNA11, GNAQ, SF3B1